Ortholog: vacuolar fusion protein MON1
KEGG ortholog K20195
Symbol: MON1

Pathways
  Mitophagy - animal (map04137)
  Autophagy - yeast (map04138)
  Phagosome (map04145)

Functional classification
  KEGG Orthology (KO) > Brite Hierarchies > Protein families: genetic information processing > Membrane trafficking
  Membrane trafficking > Endosome - Lysosome transport > Others > Others

Genes in model organisms
  Homo sapiens (human): MON1B, MON1A
  Mus musculus (house mouse): Mon1b, Mon1a
  Drosophila melanogaster (fruit fly): Mon1
  Caenorhabditis elegans (nematode): sand-1
  Saccharomyces cerevisiae (budding yeast): MON1
  Arabidopsis thaliana (thale cress): AT2G28390
  Rattus norvegicus (rat): Mon1b, Mon1a
  Danio rerio (zebrafish): mon1a, mon1ba, mon1bb
  Schizosaccharomyces pombe (fission yeast): aut12
  Oryza sativa japonica (Japanese rice): 4324304

References
  Poteryaev D et al. Identification of the switch in early-to-late endosome transition. Cell 141:497-508 (2010) PMID:20434987
  Wang CW et al. The Ccz1-Mon1 protein complex is required for the late step of multiple vacuole delivery pathways. J Biol Chem 277:47917-27 (2002) PMID:12364329
